Reaction: pregnenolone (MNXM735193) [side 1] = pregnenolone (MNXM735193) [side 2]
Mass and charge balanced. Transport between compartments.

The same reaction in each source database:
- BiGG: Prgnlone c [model boundary] = Prgnlone c [extracellular]
- BiGG: Prgnlone c [mitochondrion] = Prgnlone c [cytosol]
- BiGG: Prgnlone c [endoplasmic reticulum] = Prgnlone c [cytosol]
- MetaCyc: pregnenolone [inside] => pregnenolone [outside]
- VMH: pregnenolone [cytosol] => pregnenolone [mitochondrion]
- VMH: pregnenolone [cytosol] => pregnenolone [endoplasmic reticulum]

Names: Exchange of Pregnenolone; Pregnenolone intracellular transport

Source identifiers: BiGG EX_prgnlone_e, BiGG PRGNLONEtm, BiGG PRGNLONEtr, MetaCyc TRANS-RXN-421, VMH PRGNLONEtm, VMH PRGNLONEtr
MetaNetX MNXR103167
